# 30S ribosomal protein S6 (rpsF, PA4935)

Organism: Pseudomonas aeruginosa PAO1
Location: Cytoplasmic
General function: translation
Specific function: RNA binding, structural constituent of ribosome